Ventricular voltage‐gated ion channels: Detection, characteristics, mechanisms, and drug safety evaluation
Ventricular voltage‐gated ion channels: Detection, characteristics, mechanisms, and drug safety evaluation. Lulan Chen, et al. Clin Transl Med. 2021 Oct;11(10):e530. PMC8516344, F3

Cardiac voltage‐gated L‐type calcium channel (Cav1.2) and Ryr2 structure, accessory proteins and signaling. (A) The contribution of inward current ICaL (upper) mediated by Cav1.2 to action potential (AP) Phase II (lower). (B) The L‐type calcium channel Cav1.2 is formed by the interaction of the pore‐forming α1 core subunit with auxiliary subunits, including α2δ and intracellular β. The α1 subunit consists of four homologous domains with a voltage sensor S4 and pore‐forming S5 and S6 in each domain and connected by cytoplasmic linkers (ICLI‐II, ICLII‐III, and ICLIII‐IV). The β subunit is localized exclusively at the cytosolic face of the channel and its GK domain interacts with the α‐interaction domain (AID) of the α1 subunit I‐II loop to mediate Cav1.2 trafficking by antagonizing ER retention signals. The α2δ subunit binds to extracellular regions, including domain III of the α1c subunit. δ is linked with a larger α2 polypeptide via a disulfide bridge. The α1 subunit interacts with several proteins, receptors and subunits of other channels. The amino‐terminal domain NTD, ICLI‐II and carboxyl‐terminal domain (CTD; LZ motif) of Cav1.2 interact with AKAP. PKA and β2‐AR CTD also bind to AKAP. PP2A binds to site next to S1928 in the CTD. CaM binds to the IQ motif. KChIP2, an accessory subunit of Kv4.3, directly interacts with the inhibitory module at the NTD of the Cav1.2 α1 subunit. The Cav1.2 β subunit interacts with the AID of the α1 subunit I‐II loop. The β‐AR/cAMP/PKA, β1‐AR/CaMKII, TrkB R/CaMKII signaling pathways are involved in modulating the expression and function of Cav1.2 in the heart. PKA‐related phosphorylation pathway (red arrows) and CaMKII‐related phosphorylation pathway (purple arrows). (C) RyR2 is a large, square, homotetramer in the configuration of a four‐leaf clover. Each subunit of the homotetramer consists of a large cytosolic domain (called the foot structure), which is responsible for interaction with protein modulators, and CTTD. Four identical carboxyl‐terminal transmembrane domains (CTTDs) are responsible for forming the central ion‐conducting pore. RyR2 is located beneath Cav1.2 in T‐tubules and is connected with α1 subunit of Cav1.2 by sorcin. In addition, CaM and FKBP12/12.6 also interact with the cytosolic foot structure. Kinase (PKA, CaMKII) and phosphatase (PP1 and PP2A) exert phosphorylation/dephosphorylation effects on Ryr2. Type 2 calsequestrin (CASQ2) interacts with the luminal surface of Ryr2 to increase the open probability. In addition, class A of trimeric intracellular cation (TRIC‐A) channels on the SR membrane directly interact with the cytosolic region of RyR2 (Figure ) via its carboxyl‐terminal tail domains to facilitate Ca2+ release from the SR

Automatic matches of the figure's words to Homo sapiens gene names (unchecked): BDNF, RYR2, SPRY2, CTD
Automatic matches of the figure's words to Mus musculus gene names (unchecked): Bdnf, Ie, Ryr2, Spry2
